Triacylglycerol degradation in Cavia porcellus (Guinea pig)

Class: Glycerolipid metabolism

Member: Pancreatic lipase-related protein 2, gene PNLIPRP2, UniProt P81139, EC 3.1.1.26, 3.1.1.3
  a triacylglycerol + H2O => a diacylglycerol + a fatty acid + H(+) [RHEA:12044] PMID:8490016, PMID:8939760
  a 1,2-diacyl-3-O-(beta-D-galactosyl)-sn-glycerol + 2 H2O => 3-beta-D-galactosyl-sn-glycerol + 2 a fatty acid + 2 H(+) [RHEA:13189] PMID:20083229, PMID:8939760
  1,2,3-tri-(9Z-octadecenoyl)-glycerol + H2O => di-(9Z)-octadecenoylglycerol + (9Z)-octadecenoate + H(+) [RHEA:38575]
  di-(9Z)-octadecenoylglycerol + H2O => (9Z-octadecenoyl)-glycerol + (9Z)-octadecenoate + H(+) [RHEA:47868]
  (9Z-octadecenoyl)-glycerol + H2O => glycerol + (9Z)-octadecenoate + H(+) [RHEA:39955]
  1-(9Z-octadecenoyl)-glycerol + H2O => glycerol + (9Z)-octadecenoate + H(+) [RHEA:38487]
  1,2,3-tripropanoylglycerol + H2O => dipropanoylglycerol + propanoate + H(+) [RHEA:48024]
  1,2,3-tributanoylglycerol + H2O => dibutanoylglycerol + butanoate + H(+) [RHEA:40475] PMID:8939760
  1,2,3-trioctanoylglycerol + H2O => dioctanoylglycerol + octanoate + H(+) [RHEA:47864]
  1,2-didecanoylglycerol + H2O => decanoylglycerol + decanoate + H(+) [RHEA:48596]
  long chain 1,2-diacyl-3-O-beta-D-galactosyl-sn-glycerol + H2O => long chain acyl-3-O-beta-D-galactosyl-sn-glycerol + a fatty acid + H(+) [RHEA:48700] PMID:20083229, PMID:8939760
  1,2-dioctanoyl-3-O-beta-D-galactosyl-sn-glycerol + H2O => octanoyl-3-(beta-D-galactosyl)-sn-glycerol + octanoate + H(+) [RHEA:48696] PMID:20083229
  1,2-didodecanoyl-3-beta-D-galactosyl-sn-glycerol + H2O => dodecanoyl-3-beta-D-galactosyl-sn-glycerol + dodecanoate + H(+) [RHEA:48540]
  1-beta-D-galactosyl-2,3-didodecanoyl-sn-glycerol + H2O => 1-beta-D-galactosyl-dodecanoyl-sn-glycerol + dodecanoate + H(+) [RHEA:48536]
  a 1,2-diacyl-3-O-[alpha-D-galactosyl-(1->6)-beta-D-galactosyl]-sn-glycerol + H2O => acyl-3-O-[alpha-D-galactosyl-(1->6)-beta-D-galactosyl]-sn-glycerol + a fatty acid + H(+) [RHEA:48372]
  long chain 1,2-diacyl-3-O-[alpha-D-galactosyl-(1->6)-beta-D-galactosyl]-sn-glycerol + H2O => long chain acyl-3-O-[alpha-D-galactosyl-(1->6)-beta-D-galactosyl]-sn-glycerol + a fatty acid + H(+) [RHEA:48708] PMID:20083229
  1,2-dioctanoyl-3-O-[alpha-D-galactosyl-(1->6)-beta-D-galactosyl]-sn-glycerol + H2O => octanoyl-3-O-[alpha-D-galactosyl-(1->6)-beta-D-galactosyl]-sn-glycerol + octanoate + H(+) [RHEA:48692] PMID:20083229
  1,2-didodecanoyl-3-O-[alpha-D-galactosyl-(1->6)-beta-D-galactosyl]-sn-glycerol + H2O => dodecanoyl-3-O-[alpha-D-galactosyl-(1->6)-beta-D-galactosyl]-sn-glycerol + dodecanoate + H(+) [RHEA:48516] PMID:17401110
  a 1,2-diacyl-sn-glycero-3-phosphocholine + H2O => a monoacyl-sn-glycero-3-phosphocholine + a fatty acid + H(+) [RHEA:44664] PMID:8939760
  Regulation: CLPS stimulates triacylglycerol lipase activity. Not inhibited by bile salts.
  Location: Secreted. Zymogen granule membrane; Peripheral membrane protein. Cell projection, neuron projection
  Evidence for the pathway: by similarity
